butanoyl-CoA:NAD+, ferredoxin oxidoreductase
KEGG reaction R11675

[Equation]
Butanoyl-CoA + 2 NAD+ + 2 Reduced ferredoxin <=> Crotonoyl-CoA + 2 NADH + 2 Oxidized ferredoxin

[Compounds]
* NAD+ (C00003, C21H28N7O14P2)
* NADH (C00004, C21H29N7O14P2)
* Butanoyl-CoA (C00136, C25H42N7O17P3S)
* Reduced ferredoxin (C00138)
* Oxidized ferredoxin (C00139)
* Crotonoyl-CoA (C00877, C25H40N7O17P3S)

[Substrate-product pairs]
* Butanoyl-CoA / Crotonoyl-CoA (RC00076)

[Enzymes]
* butanoyl-CoA dehydrogenase complex (NAD+, ferredoxin) (EC 1.3.1.109)

[Cross-references]
* RHEA: 46963
